# uncharacterized protein
KEGG ortholog K06995

Functional classification
* KEGG Orthology (KO) > Not Included in Pathway or Brite > Poorly characterized > Function unknown

Genes in model organisms
* Arabidopsis thaliana (thale cress): AT4G10300
* Oryza sativa japonica (Japanese rice): 4335957, 4336363
* Pseudomonas aeruginosa PAO1: PA1917, PA2318, PA2762, PA3425, PA5314

Cross-references
* COG: COG3450
